MIR302B (microRNA 302b)
Signalling relations curated in SPIKE. Organism: Homo sapiens.

Downstream: MIR302B inhibits (-) TP63. Luciferase activity assay [Scheel 2009, PMID 19342891]
Downstream: MIR302B inhibits (-) CCND2. Luciferase activity assay [Lee 2008, PMID 18930031]